Links between lncRNAs and Hippo signalling cascade
The crosstalk between lncRNAs and the Hippo signalling pathway in cancer progression. Chao Tu, et al. Cell Prolif. 2020 Sep;53(9):e12887. PMC7507458, F3

Links between lncRNAs and Hippo signalling cascade. Hippo signalling axis could modulate the transcriptional activity of certain lncRNAs and in turn play a critical role in cancers

Possible Homo sapiens genes, matched automatically to the figure's text: FSCN1, MIR632, HK2, H19, CYTOR, PFKFB3, BCAR4, MT1DP, NORAD, S100P
